# oxyR regulon

Organism: Corynebacterium glutamicum ATCC 13032
Source: Abasy Atlas

Repressed targets (23):
- cg1294: strong evidence
- cg1292: strong evidence
- cg1293, hypothetical protein: strong evidence
- cg1695: strong evidence
- sufC (cg1762), Iron-regulated ABC transporter ATPase subunit: strong evidence
- cg0310, catalase: strong evidence
- cg0311: strong evidence
- sufD (cg1763), components of an uncharacterized iron-regulated ABC-type transporter: strong evidence
- cg1759: strong evidence
- sufR (cg1765), transcriptional regulator: strong evidence
- sufS (cg1761), cysteine desulfhydrase / selenocysteine lyase: strong evidence
- sufU (cg1760), NifU homologs involved in Fe-S cluster formation: strong evidence
- cydA (cg1301), cytochrome D ubiquinol oxidase subunit I: strong evidence
- cydB (cg1300), cytochrome D terminal oxidase polypeptide subunit: strong evidence
- cydC (cg1298), ABC-type multidrug/protein/lipid transport system, ATPase component: strong evidence
- cydD (cg1299), ABC-type multidrug/protein/lipid transport system, ATPase component: strong evidence
- ftn (cg2782), ferritin: strong evidence
- cg3395, proline/ectoine carrier: strong evidence
- cg1746, hypothetical protein: strong evidence
- hemH (cg1734), ferrochelatase: strong evidence
- oxyR (cg2109), hydrogen peroxide sensing regulator: strong evidence
- cg1764, component of an uncharacterized iron-regulated ABC-type transporter: strong evidence
- cg3327, starvation-induced DNA protecting protein: strong evidence

Regulator gene: cg2109
